Organism: Homo sapiens
Source: UniProt keyword, keyword

Members (4):
- KCNH2, KCNJ2, KCNQ1, SLC4A3

Category: Short QT syndrome